Curated chemical-gene interactions, Comparative Toxicogenomics Database
Organism: Mus musculus

The compound results in increased acylation of protein:
- Ache (PMID 10421444)

The compound results in increased phosphorylation of protein:
- Ache (PMID 10421444)

Interactions in context:
- Atropine promotes the reaction [the compound results in increased phosphorylation of ACHE protein] (PMID 10421444)
- coumarin inhibits the reaction [the compound results in increased phosphorylation of ACHE protein] (PMID 10421444)
- Gallamine Triethiodide affects the reaction [the compound results in increased acylation of ACHE protein] (PMID 10421444)
- Gallamine Triethiodide promotes the reaction [the compound results in increased phosphorylation of ACHE protein] (PMID 10421444)
- Propidium promotes the reaction [the compound results in increased phosphorylation of ACHE protein] (PMID 10421444)
- Tubocurarine promotes the reaction [the compound results in increased phosphorylation of ACHE protein] (PMID 10421444)

Compound: haloxon (MeSH C007902)
